APLG1-Rababtin5 complex (AP-1 complex subunit gamma-1, AP1G1, UniProt O43747)

Organism: Homo sapiens

Function
Subunit of clathrin-associated adaptor protein complex 1 that plays a role in protein sorting in the late-Golgi/trans-Golgi network (TGN) and/or endosomes. The AP complexes mediate both the recruitment of clathrin to membranes and the recognition of sorting signals within the cytosolic tails of transmembrane cargo molecules.